Organism: Saccharomyces cerevisiae S288C
Source: YHTP2008, clusters from affinity purification and mass spectrometry

Subunits:
1. APL5
2. APL6
3. APM3
4. APS3

Related known complex: AP-3 complex

Complex: High-throughput cluster 130